One subsystem of Smallbone2013 - Yeast metabolic model with modular rate law (BioModels BIOMD0000000472), a genome-scale metabolic model of Saccharomyces cerevisiae S288C: 3 reactions.
The model assigns no subsystems; reactions are grouped by the KEGG pathway of their KEGG reaction, so a group may be only a fragment of its pathway.

1. 2-aminoadipate transaminase
   2-oxoadipic acid + L-glutamate <=> 2-oxoglutarate + L-2-aminoadipate  (cell)

2. saccharopine dehydrogenase (NAD, L-lysine forming)
   L-saccharopine + NAD <=> 2-oxoglutarate + L-lysine + NADH  (cell)

3. saccharopine dehydrogenase (NADP, L-glutamate forming)
   L-allysine + L-glutamate + NADPH <=> L-saccharopine + NADP(+)  (cell)

Subsystem: Lysine degradation